SynGO synapse annotation of Actn4
GO-CAM causal activity model. Organism: Rattus norvegicus.
Rationale: Figure 3: "α-Actinin-4 (ACTN4) immunoreactivity is present in MAP2-positive dendrites and strikingly prominent at excitatory synapses, where it colocalizes with PSD95 apposed to the synaptic vesicle marker SV2 (Fig. 3A), as illustrated by line scan analysis of fluorescence (Fig. 3C), and with mGlu1b (Fig. 3, B and D) or mGlu5 clusters (data not shown). Overall, these findings indicate that Actn4 is enriched at excitatory synapses and colocalizes with group 1 mGluRs.". Experimental description: M&M: "Cortical and hippocampal neurons were prepared from newborn rat pups and plated onto poly-l-lysine-coated coverslips, glass bottom dishes (MatTek Corp.), culture plates." antibody: "Rabbit polyclonal anti-Actn4 (Enzo Life Sciences) and rabbit monoclonal anti-Actn4 (Epitomics) antibodies were used for Western blot analysis and immunofluorescence. Mouse monoclonal anti-Actn4 antibody (Abnova) was used for immunofluorescence and immunoprecipitation."

Annotated activities:
1. activity of Actn4 [PMID 25944910]
   occurs in: postsynaptic actin cytoskeleton (part of glutamatergic synapse (part of hippocampal formation)) [PMID 25944910]

Gene products: Actn4